Reaction: CO2 (MNXM13) + All-ACPs (MNXM491198) + acetoacetyl-[acp] (MNXM727386) = Acetyl-ACP (MNXM727677) + Malonyl-acyl-carrierprotein- (MNXM731940)
Not balanced or not checked.
Compounds:
- CO2 (MNXM13; chebi:16526), CO2, charge 0, SMILES O=C=O
- All-ACPs (MNXM491198; seedM:cpd28696)
- acetoacetyl-[acp] (MNXM727386; chebi:2393), C4H5O2S*, charge 0, SMILES [*]SC(=O)CC(C)=O
- Acetyl-ACP (MNXM727677; seedM:cpd11494)
- Malonyl-acyl-carrierprotein- (MNXM731940; seedM:cpd11492)

The same reaction in each source database:
- ModelSEED: Malonyl-acyl-carrierprotein- + Acetyl-ACP = CO2 + Acetoacetyl-ACP + All-ACPs

Names: 3-oxoacyl-[acyl-carrier protein] synthase; 3-OXOACYL-ACP-SYNTH-BASE-RXN.d; beta-ketoacyl-[acyl-carrier-protein] synthase I
EC numbers: 2.3.1.41 (beta-ketoacyl-[acyl-carrier-protein] synthase I)
Source identifiers: ModelSEED rxn27545
MetaNetX MNXR178084
